Text mining of the figure suggests these Homo sapiens genes: CA1, CASP3, CASP6, CASP7, DSE

Caption: Proposed mechanisms by which the interaction of dietary long-chain n-3 polyunsaturated fatty acids from fish oil and butyrate from bacterial fermentation of dietary fiber may reduce colon tumorigenesis. Butyrate induces colonocyte apoptosis via a nonmitochondrial, Fas-mediated, extrinsic pathway. Docosahexaenoic acid (DHA) and butyrate, in combination, synergistically perturb intracellular Ca2+, stimulating mitochondrial Ca2+ uptake. This directly or indirectly decreases cytosolic Ca2+ and promotes store-operated channel (SOC)-mediated entry via plasma membrane channels. Mitochondrial Ca2+ accumulation subsequently triggers the opening of the permeability transition pore (PTP) and release of proapoptotic molecules, such as cytochrome c, and other factors, such as apoptosis-inducing factor (AIF) and second mitochondrial activator of caspases (smac/Diablo). Together, these effects culminate in the induction of procaspases and downstream caspases (Casp) that execute cellular apoptosis. Abbreviations: Apaf1, apoptotic protease-activating factor 1; Cyt-c, cytochrome c; EndoG, endonuclease G; SERCA, sarcoendoplasmic reticulum Ca2+ ATPase.
Paper: Nutrient-Gene Interaction in Colon Cancer, from the Membrane to Cellular Physiology. Tim Y. Hou, et al. Annu Rev Nutr. ;36:543-570. PMC5034935, F3
Pathway figure: Proposed mechanisms by which the interaction of dietary long-chain n-3 polyunsaturated fatty acids from fish oil and butyrate from bacterial fermentation of dietary fiber may reduce colon tumorigenesis
